Organism: Homo sapiens
Source: PhosphoSitePlus regulatory sites

Modified sites with a known effect (1):
- Y193 phosphorylation: VQINDNYyEDLTAKD | domain 2Fe-2S_thioredx | function: enzymatic activity, induced | process: apoptosis, inhibited | PMID 22823520

Protein: NDUFV2 (NADH:ubiquinone oxidoreductase core subunit V2)
Protein type: EC 1.6.5.3; EC 1.6.99.3; Energy Metabolism - oxidative phosphorylation; Mitochondrial; Oxidoreductase
UniProt: P19404
